EC 3.1.3.2: acid phosphatase (BRENDA) (part 9 of 16)

Protein in Saccharomyces cerevisiae: studied in [Barbaric 1984a, Barbaric 1984b, Hollander 1971]; PHO3 (P24031) (gene PH03 encoding thiamin-repressible acid phosphatase, gene PH05 encoding phosphate-repressible acid phosphatase) [Nosaka 1990]
Natural substrates and products in Saccharomyces cerevisiae: thiamine diphosphate + 2 H2O -> thiamine + 2 phosphate [Nosaka 1990]; thiamine phosphate + H2O -> thiamine + phosphate [Nosaka 1990]
Substrates and products in Saccharomyces cerevisiae: 4-nitrophenyl phosphate + H2O -> 4-nitrophenol + phosphate [Barbaric 1984b, Nosaka 1990]; 5-hydroxyethyl-4-methylthiazole phosphate + H2O -> 5-hydroxyethyl-4-methylthiazole + phosphate [Nosaka 1990]; ATP + H2O -> ADP + phosphate [Nosaka 1990]; D-glucose 1-phosphate + H2O -> D-glucose + phosphate (low activity) [Nosaka 1990]; the thiamin-repressible acid phosphatase shows no activity with CMP. The phosphate-repressible acid phosphatase shows a broad substrate specificity on phosphate esters [Nosaka 1990]
Inhibitors (-) in Saccharomyces cerevisiae: 1-ethyl-3-(3-dimethylaminopropyl)carbodiimide (highly increases the Km for thiamin phosphate) [Nosaka 1990]; phosphate (competitive inhibition of phosphate-repressible acid phosphatase. iinhibition 4-nitrophenyl phosphate hydrolysis and slight inhibition thiamin phosphate hydrolysis by thiamin-repressible acid phosphatase) [Nosaka 1990]; thiamin (competitive versus thiamin phosphate, slight inhibition 4-nitrophenyl phosphate hydrolysis. 1-Ethyl-3-(3-dimethylaminopropyl)carbodiimide modification of the enzyme causes complete loss of thiamin binding activity. The thiamin binding of the thiamin-repressible acid phosphatase is optimal at pH 5.2 and lost at pH 3.0) [Nosaka 1990]
KM in Saccharomyces cerevisiae: 0.28 mM for 4-nitrophenyl phosphate (at low substrate concentrations, and a second Km-value at high concentrations) [Barbaric 1984b]; 3 mM for 4-nitrophenyl phosphate (at high substrate concentrations, and a second Km-value at low concentrations) [Barbaric 1984b]; 0.0016 mM for thiamine phosphate (thiamine-repressible acid phosphatase, pH 5.0, 37°C) [Nosaka 1990]; 0.0017 mM for thiamine diphosphate (thiamine-repressible acid phosphatase, pH 5.0, 37°C) [Nosaka 1990]; 0.0028 mM for thiamine diphosphate (thiamine-repressible acid phosphatase, pH 3.0, 37°C) [Nosaka 1990]; 0.0063 mM for thiamine phosphate (thiamine-repressible acid phosphatase, pH 3.0, 37°C) [Nosaka 1990]; 0.2 mM for thiamine diphosphate (phosphate-repressible acid phosphatase, pH 4.5, 37°C) [Nosaka 1990]; 0.22 mM for 4-nitrophenyl phosphate (phosphate-repressible acid phosphatase, pH 4.5, 37°C) [Nosaka 1990]; 0.25 mM for 4-nitrophenyl phosphate (thiamine-repressible acid phosphatase, pH 3.0, 37°C) [Nosaka 1990]; 0.27 mM for thiamine phosphate (phosphate-repressible acid phosphatase, pH 4.5, 37°C) [Nosaka 1990]; 1.5 mM for 4-nitrophenyl phosphate (thiamine-repressible acid phosphatase, pH 5.0, 37°C) [Nosaka 1990]
Specific activity in Saccharomyces cerevisiae: 8.7 µmol/min/mg (purified thiamine-repressible acid phosphatase, substrate glucose 1-phosphate, pH 3.0, 37°C) [Nosaka 1990]; 17.1 µmol/min/mg (purified thiamine-repressible acid phosphatase, substrate thiazole phosphate, pH 3.0, 37°C) [Nosaka 1990]; 61.3 µmol/min/mg (purified thiamine-repressible acid phosphatase, substrate thiamine phosphate, pH 3.0, 37°C) [Nosaka 1990]; 66.2 µmol/min/mg (purified thiamine-repressible acid phosphatase, substrate ATP, pH 3.0, 37°C) [Nosaka 1990]; 71.5 µmol/min/mg (purified thiamine-repressible acid phosphatase, substrate 4-nitrophenyl phosphate, pH 3.0, 37°C) [Nosaka 1990]; 221.2 µmol/min/mg (purified thiamine-repressible acid phosphatase, substrate thiamine diphosphate, pH 3.0, 37°C) [Nosaka 1990]
Expression in Saccharomyces cerevisiae: down-regulated (the thiamin-repressible acid phosphatase is repressed by thiamine, but not by phosphate) [Nosaka 1990]
Localisation in Saccharomyces cerevisiae: periplasmic space (thiamin-repressible acid phosphatase) [Nosaka 1990]
Post-translational modification in Saccharomyces cerevisiae: glycoprotein (possible role of carbohydrate chains in maintaining the dimeric structure of the enzyme) [Barbaric 1984a]; glycoprotein (the enzyme is highly glycosylated) [Nosaka 1990]
Subunits in Saccharomyces cerevisiae: x * 60000, about, thiamine-repressible acid phosphatase, sequence calculation [Nosaka 1990]
Molecular weight in Saccharomyces cerevisiae: 252000 Da (calculation from sedimentation data) [Barbaric 1984b]; 60000 Da (x * 60000, about, thiamine-repressible acid phosphatase, sequence calculation) [Nosaka 1990]
pH optimum in Saccharomyces cerevisiae: 3.2-3.6 (and a second optimum between pH 4.1 and 4.4) [Barbaric 1984b]; 4.1-4.4 (an a second optimum between pH 3.2 and 3.6) [Barbaric 1984b]; 3 (thiamine-repressible acid phosphatase) [Nosaka 1990]; 4.5 (assay at, phosphate-repressible acid phosphatase) [Nosaka 1990]
pH range in Saccharomyces cerevisiae: 3-5 (activity range, thiamine-repressible acid phosphatase) [Nosaka 1990]
Temperature optimum in Saccharomyces cerevisiae: 37 °C (assay at) [Nosaka 1990]
pH stability in Saccharomyces cerevisiae: 3-5 (stable) [Barbaric 1984b]
Thermal stability in Saccharomyces cerevisiae: 50 °C (15 min, 50% loss of activity) [Barbaric 1984b]
Stability in Saccharomyces cerevisiae: deglycosylated enzyme is more susceptible than native enzyme to denaturation with guanidine hydrochloride [Barbaric 1984a]; pepsin treatment, 15 min, native enzyme loses 20% of the original activity, the deglycosylated enzyme is completely inactivated [Barbaric 1984a]
Purification in Saccharomyces cerevisiae: native thiamine-repressible acid phosphatase by cold osmotic shock treatment, anion exchange chromatography, and ultrafiltration [Nosaka 1990]
Names used in Saccharomyces cerevisiae: orthophosphoric-monoester phosphohydrolase [Nosaka 1990]; phosphate-repressible acid phosphatase [Nosaka 1990]; Pi-rAPase [Nosaka 1990]; T-rAPase [Nosaka 1990]; thiamin-repressible acid phosphatase [Nosaka 1990]

Protein in Zea mays: studied in [Rossi 1981, Teno 1987, Palma 1981, Senna 2006]
Substrates and products in Zea mays: Glucose 6-phosphate + H2O -> Glucose + phosphate [Rossi 1981]; p-nitrophenyl phosphate + H2O -> p-nitrophenol + phosphate [Rossi 1981, Teno 1987, Palma 1981, Senna 2006]; no enzyme activity with phytic acid [Senna 2006]; phosphoserine + H2O -> serine + phosphate [Senna 2006]; phosphothreonine + H2O -> threonine + phosphate [Senna 2006]; phosphotyrosine + H2O -> tyrosine + phosphate [Senna 2006]
Metals and ions in Zea mays: cations not required [Rossi 1981]; does not require divalent cations for the catalysis [Senna 2006]; unaffected by EDTA and EGTA [Senna 2006]
Inhibitors (-) in Zea mays: (NH4)6Mo7O24 [Rossi 1981]; F- [Rossi 1981]; Hg2+ (more marked inhibition at pH 6.7 than at pH 5.4) [Rossi 1981]; KH2PO4 (more marked inhibition at pH 6.7 than at pH 5.4) [Rossi 1981]; Na2BO3 [Rossi 1981]; Ammonium molybdate (91.1% inhibition at 0.1 mM) [Senna 2006]; CuSO4 (34.5% inhibition at 1 mM) [Senna 2006]; not inhibited by okadaic acid, citrate, dithiothreitol, tetramisole, levamisole, and sodium tartrate [Senna 2006]; NaF (95.7% inhibition at 10 mM) [Senna 2006]; phosphate (23.6% inhibition at 30 mM) [Senna 2006]; Sodium vanadate (83.9% inhibition at 2 mM) [Senna 2006]; ZnSO4 (54.8% inhibition at 1 mM) [Senna 2006]
IC50 in Zea mays: 0.022 mM for NaF (in 0.1 M acetate buffer (pH 5.0) at 37°C) [Senna 2006]; 0.025 mM for Sodium vanadate (in 0.1 M acetate buffer (pH 5.0) at 37°C) [Senna 2006]; 0.075 mM for Ammonium molybdate (in 0.1 M acetate buffer (pH 5.0) at 37°C) [Senna 2006]
KM in Zea mays: 0.3 mM for p-nitrophenyl phosphate (pH 5.4) [Rossi 1981, Palma 1981]; 1.2 mM for glucose 6-phosphate (pH 5.4) [Rossi 1981]; 1.6 mM for p-nitrophenyl phosphate (pH 6.7) [Rossi 1981, Palma 1981]; 6.6 mM for glucose 6-phosphate (pH 6.7) [Rossi 1981]; 0.14 mM for p-nitrophenyl phosphate (enzyme purified from 72h-old scutellum tissue) [Teno 1987]; 0.26 mM for p-nitrophenyl phosphate (enzyme purified from 10h-old scutellum tissue) [Teno 1987]; 0.5 mM for p-nitrophenyl phosphate (succinylated enzyme, pH 5.4) [Palma 1981]; 6.5 mM for p-nitrophenyl phosphate (succinylated enzyme, pH 6.7) [Palma 1981]
Source tissue in Zea mays: seed [Rossi 1981, Senna 2006]; scutellum [Teno 1987, Palma 1981, Senna 2006]
Post-translational modification in Zea mays: glycoprotein (contains 16% neutral sugar) [Rossi 1981]; glycoprotein (contains 6% neutral sugar) [Teno 1987]
Subunits in Zea mays: monomer (1 * 65000, SDS-PAGE) [Rossi 1981]; dimer (2 * 38000, SDS-PAGE) [Senna 2006]
Molecular weight in Zea mays: 65000 Da (gel filtration) [Rossi 1981]; 38000 Da (2 * 38000, SDS-PAGE) [Senna 2006]; 76000 Da (SDS-PAGE) [Senna 2006]
pH optimum in Zea mays: 5.4 [Rossi 1981]; 6.7 (hydrolysis of glucose 6-phosphate) [Rossi 1981]; 4.5-5.5 [Senna 2006]
Temperature optimum in Zea mays: 37 °C [Senna 2006]
Thermal stability in Zea mays: 65 °C (pH 5.4, half-life: 2.5 min for the enzyme purified from 10h-old scutellum tissue, 4 min for the enzyme purified from 72 h-old scutellum tissue, 5 min for the enzyme purified from 96h-old scutellum tissue) [Teno 1987]; 80 °C (a pronounced decrease of activity occurs after 15 min of pre-incubation at 80°C) [Senna 2006]
Stability in Zea mays: enzyme maintains its catalytic activity after succinylation of 52 free amino groups per molecule. Free amino groups may play an important role in the maintenance of enzyme stability at pH values greater than pH 5.4 [Palma 1981]
Names used in Zea mays: orthophosphoric-monoester phosphohydrolase [Senna 2006]

Protein in Aspergillus niger: studied in [Shimada 1977, Wyss 1998, Gargova 2006]
Substrates and products in Aspergillus niger: 1-naphthyl phosphate + H2O -> 1-naphthol + phosphate (86% of the activity with p-nitrophenyl phosphate) [Shimada 1977]; 2-glycerophosphate + H2O -> glycerol + phosphate (72% of the activity with p-nitrophenyl phosphate) [Shimada 1977]; 5'-ADP + H2O -> AMP + phosphate (14% of the activity with p-nitrophenyl phosphate) [Shimada 1977]; 5'-AMP + H2O -> adenosine + phosphate (105% of the activity with p-nitrophenyl phosphate) [Shimada 1977]; 5'-CMP + H2O -> cytidine + phosphate (97% of the activity with p-nitrophenyl phosphate) [Shimada 1977]; 5'-GMP + H2O -> guanosine + phosphate (33% of the activity with p-nitrophenyl phosphate) [Shimada 1977]; 6-phosphogluconate + H2O -> gluconate + phosphate (17% of the activity with p-nitrophenyl phosphate) [Shimada 1977]; alpha-glycerophosphate + H2O -> glycerol + phosphate (38% of the activity with p-nitrophenyl phosphate) [Shimada 1977]; bis(p-nitrophenyl) phosphate + H2O -> ? (2% of the activity with p-nitrophenyl phosphate) [Shimada 1977]; D-fructose 1,6-diphosphate + H2O -> ? (4% of the activity with p-nitrophenyl phosphate) [Shimada 1977]; D-fructose 6-phosphate + H2O -> D-fructose + phosphate (32% of the activity with p-nitrophenyl phosphate) [Shimada 1977]; D-ribose 5-phosphate + H2O -> D-ribose + phosphate (36% of the activity with p-nitrophenyl phosphate) [Shimada 1977]; glucose 1-phosphate + H2O -> glucose + phosphate (45% of the activity with p-nitrophenyl phosphate) [Shimada 1977]; p-nitrophenyl phosphate + H2O -> p-nitrophenol + phosphate [Shimada 1977]; phosphopyruvate + H2O -> pyruvate + phosphate (40% of the activity with p-nitrophenyl phosphate) [Shimada 1977]; 1-naphthyl phosphate + H2O -> 1-naphthol + phosphate (163% activity compared to 4-nitrophenyl phosphate) [Gargova 2006]; 2-phosphoenolpyruvate + H2O -> enolpyruvate + phosphate (75.6% activity compared to 4-nitrophenyl phosphate) [Gargova 2006]; 2-phosphoglycerate + H2O -> glycerate + phosphate (80.9% activity compared to 4-nitrophenyl phosphate) [Gargova 2006]; 4-nitrophenyl phosphate + H2O -> 4-nitrophenol + phosphate (100% activity) [Gargova 2006]; D-glucose 6-phosphate + H2O -> D-glucose + phosphate (85.2% activity compared to 4-nitrophenyl phosphate) [Gargova 2006]; dodecasodium phytate + H2O -> ? + phosphate (245% activity compared to 4-nitrophenyl phosphate) [Gargova 2006]; NADP+ + H2O -> NAD+ + phosphate (129% activity compared to 4-nitrophenyl phosphate) [Gargova 2006]; phenylphosphate + H2O -> phenol + phosphate (134% activity compared to 4-nitrophenyl phosphate) [Gargova 2006]
Inhibitors (-) in Aspergillus niger: 2-hydroyxy-5-nitrobenzyl bromide [Shimada 1977]; arsenate [Shimada 1977]; Borate [Shimada 1977]; Bromosuccinimide [Shimada 1977]; F- [Shimada 1977]; Fe3+ (8 mM, 45% inhibition) [Shimada 1977]; molybdate [Shimada 1977]; phosphate [Shimada 1977]; Tartrate (inhibition by L(+)-tartrate, D(-) tartrate has no effect) [Shimada 1977]
KM in Aspergillus niger: 0.95 mM for 4-nitrophenyl phosphate (at pH 2.1 and 30°C) [Gargova 2006]
Specific activity in Aspergillus niger: 9.66 µmol/min/mg (culture liquide) [Gargova 2006]; 361.3 µmol/min/mg (after 37.5fold purification) [Gargova 2006]
Source tissue in Aspergillus niger: mycelium [Shimada 1977]
Post-translational modification in Aspergillus niger: glycoprotein (contains 29% carbohydrate consisting of glucosamine, mannose and galactose) [Shimada 1977]
Subunits in Aspergillus niger: x * 89000, SDS-PAGE [Shimada 1977]
Molecular weight in Aspergillus niger: 89000 Da (x * 89000, SDS-PAGE) [Shimada 1977]; 310000 Da (gel filtration) [Shimada 1977]
pH optimum in Aspergillus niger: 4 (hydrolysis of p-nitrophenyl phosphate) [Shimada 1977]; 2.5 [Wyss 1998]; 2.1 [Gargova 2006]
pH range in Aspergillus niger: 2-2.4 [Gargova 2006]
Temperature optimum in Aspergillus niger: 66 °C [Gargova 2006]
Thermal stability in Aspergillus niger: 80 °C (denaturation and irreversible inactivation above) [Wyss 1998]
Storage in Aspergillus niger: -15°C, pH 4.6, 0.05 M citrate buffer, stable for at least 3 months [Shimada 1977]
Purification in Aspergillus niger: Sephadex G-100 gel filtration, DEAE-Sepharose CL 6B column chromatography, and CM-Sepharose CL 6B column chromatography [Gargova 2006]
Names used in Aspergillus niger: pH 2.1 optimum acid phosphatase [Gargova 2006]

Protein in Xenopus laevis: studied in [Filburn 1973]
Substrates and products in Xenopus laevis: 1-glycerate phosphate + H2O -> glycerate + phosphate (isoenzyme AP-2, no activity with isoenzyme AP-1, AP-3 and AP-4) [Filburn 1973]; 1-naphthyl phosphate + H2O -> 1-naphthol + phosphate [Filburn 1973]; 2,3-diphosphoglycerate + H2O -> ? (isoenzyme AP-2, no activity with isoenzyme AP-1, AP-3 and AP-4) [Filburn 1973]; 2-glycerophosphate + H2O -> glycerol + phosphate (isoenzyme AP-1 and AP-2, no activity with isoenzyme AP-3 and AP-4) [Filburn 1973]; 5'-AMP + H2O -> adenosine + phosphate (isoenzyme AP-1 and AP-2, very low activity with isoenzyme AP-3 and AP-4) [Filburn 1973]; 5'-CMP + H2O -> cytidine + phosphate (isoenzyme AP-1 and AP-2, very low activity with isoenzyme AP-3 and AP-4) [Filburn 1973]; 5'-GMP + H2O -> guanosine + phosphate (isoenzyme AP-1 and AP-2, very low activity with isoenzyme AP-3 and AP-4) [Filburn 1973]; 5'-IMP + H2O -> ? (isoenzyme AP1 and AP-2, no activity with isoenzyme AP-3 and AP-4) [Filburn 1973]; 5'-UMP + H2O -> uridine + phosphate (isoenzyme AP-1 and AP-2, very low activity with isoenzyme AP-3 and AP-4) [Filburn 1973]; ADP + H2O -> AMP + phosphate (isoenzyme AP-1 and AP-3, very low activity with isoenzyme AP-4, no activity with isoenzyme AP-2) [Filburn 1973]; alpha-glycerophosphate + H2O -> glycerol + phosphate (isoenzyme AP-1 and AP-2, no activity with isoenzyme AP-3 and AP-4) [Filburn 1973]; ATP + H2O -> ADP + phosphate [Filburn 1973]; bis(p-nitrophenyl) phosphate + H2O -> ? (low activity with the four isoenzymes) [Filburn 1973]; CTP + H2O -> CDP + phosphate [Filburn 1973]; D-fructose 1,6-diphosphate + H2O -> ? (only weak activity with isoenzyme AP-3 and AP-4, higher activity with isoenzyme AP-1 and AP-2) [Filburn 1973]; D-ribose 5-phosphate + H2O -> D-ribose + phosphate (isoenzyme AP-1 and AP-2, weak activity with isoenzyme AP-4, no activity with isoenzyme AP-3) [Filburn 1973]; dihydroxyacetone phosphate + H2O -> dihydroxyacetone + phosphate (isoenzyme AP-1 and AP-2, weak activity with isoenzyme AP-4, no activity with isoenzyme AP-3) [Filburn 1973]; galactose 6-phosphate + H2O -> galactose + phosphate (weak activity with isoenzyme AP-1, AP-2 and AP-4, no activity with isoenzyme AP-3) [Filburn 1973]; Glucose 6-phosphate + H2O -> Glucose + phosphate (isoenzyme AP-1 and AP-2, no activity with isoenzyme AP-3 and AP-4) [Filburn 1973]; isoenzyme AP-1 and AP-2 hydrolyze nearly all substrates tested, isoenzyme AP-3 hydrolyzes significantly only p-nitrophenyl phosphate, alpha-naphthyl phosphate, phosphoenolpyruvate and nucleoside diphosphate and nucleoside triphosphates, isoenzyme AP-4 hydrolyzes significantly only p-nitrophenyl phosphate and riboflavin 5'-phosphate [Filburn 1973]
Substrates and products in Xenopus laevis: O-phosphoethanolamine + H2O -> ethanolamine + phosphate (very low activity with isoenzyme AP-1, AP-2, and AP-4, no activity with isoenzyme AP-3) [Filburn 1973]; O-phosphoserine + H2O -> Ser + phosphate (very low activity with isoenzyme AP-1, AP-2, and AP-4, no activity with isoenzyme AP-3) [Filburn 1973]; p-nitrophenyl phosphate + H2O -> p-nitrophenol + phosphate [Filburn 1973]; phosphocholine + H2O -> choline + phosphate (very low activity with isoenzyme AP-1 and AP-2, no activity with isoenzyme AP-3 and AP-4) [Filburn 1973]; phosphopyruvate + H2O -> pyruvate + phosphate (isoenzyme AP-1, AP-2 and AP-3, no activity with isoenzyme AP-4) [Filburn 1973]; pyridoxal 5'-phosphate + H2O -> pyridoxal + phosphate (isoenzyme AP-1 and AP-2, no activity with isoenzyme AP-3 and AP-4) [Filburn 1973]; riboflavin 5'-phosphate + H2O -> riboflavin + phosphate (isoenzyme AP-1, AP-2 and AP-4, very low activity with isoenzyme AP-3) [Filburn 1973]; UDP + H2O -> UDP + phosphate (isoenzyme AP-1 and AP-3, no activity with isoenzyme AP-2 and AP-4) [Filburn 1973]
Activators (+) in Xenopus laevis: Triton X-100 (activates isoenzyme AP-4) [Filburn 1973]
Inhibitors (-) in Xenopus laevis: Cu2+ (1 mM, 1 mM, strong inhibition of the 4 isoenzymes) [Filburn 1973]; EDTA [Filburn 1973]; F- [Filburn 1973]; Hg2+ (strong inhibition of the isoenzymes AP-2, AP-3 and AP-4, less inhibitory to isoenzyme AP-1) [Filburn 1973]; Mn2+ (10 mM, slight inhibition of the 4 isoenzymes) [Filburn 1973]; NaCl [Filburn 1973]; phosphate [Filburn 1973]; Tartrate (D-(+)-tartrate) [Filburn 1973]; Triton X-100 (inhibits isoenzyme AP-1) [Filburn 1973]; Urea [Filburn 1973]; Zn2+ (1 mM, strong inhibition of isoenzyme AP-3 and AP-4, weak inhibition of isoenzyme AP-1 and AP-2) [Filburn 1973]
Source tissue in Xenopus laevis: tail (4 isoenzymes: AP-1, AP-2, AP-3 and AP-4) [Filburn 1973]
Molecular weight in Xenopus laevis: 18700 Da (isoenzyme AP-4, gel filtration) [Filburn 1973]; 40900 Da (isoenzyme AP-3) [Filburn 1973]; 109000 Da (isoenzyme AP-2, gel filtration) [Filburn 1973]; 200000 Da (above, isoenzyme AP-1, gel filtration) [Filburn 1973]
pH optimum in Xenopus laevis: 4.5-5.5 (isoenzyme AP-1, AP2, and AP-3) [Filburn 1973]; 5.5-6.5 (isoenzyme AP-4) [Filburn 1973]

Protein in Brassica nigra: studied in [Duff 1991]
Substrates and products in Brassica nigra: 2,3-diphosphoglycerate + H2O -> ? [Duff 1991]; 2-phosphoglycerate + H2O -> glycerate + phosphate [Duff 1991]; 3-phosphoglycerate + H2O -> glycerate + phosphate [Duff 1991]; 6-phospho-D-gluconate + H2O -> gluconate + phosphate [Duff 1991]; ADP + H2O -> AMP + phosphate [Duff 1991]; AMP + H2O -> adenosine + phosphate [Duff 1991]; ATP + H2O -> ADP + phosphate [Duff 1991]; D-fructose 1,6-diphosphate + H2O -> ? [Duff 1991]; diphosphate + H2O -> 2 phosphate [Duff 1991]; glyceraldehyde 3-phosphate + H2O -> glyceraldehyde + phosphate [Duff 1991]; glycerol 3-phosphate + H2O -> glycerol + phosphate [Duff 1991]; O-phospho-L-Tyr + H2O -> Tyr + phosphate [Duff 1991]; p-nitrophenyl phosphate + H2O -> p-nitrophenol + phosphate [Duff 1991]; phosphoenolpyruvate + H2O -> pyruvate + phosphate [Duff 1991]; phosphoglycolate + H2O -> glycolate + phosphate [Duff 1991]
Metals and ions in Brassica nigra: Mg2+ (stimulates) [Duff 1991]; Mg2+ (4 mM, 1.4fold activation) [Duff 1991]; Mn2+ (activates) [Duff 1991]; Mn2+ (4 mM, 1.4fold activation) [Duff 1991]
Inhibitors (-) in Brassica nigra: dehydroascorbate [Duff 1991]; diphosphate [Duff 1991]; F- [Duff 1991]; molybdate [Duff 1991]
KM in Brassica nigra: 0.05 mM for phosphoenolpyruvate [Duff 1991]; 0.08 mM for diphosphate [Duff 1991]; 0.08 mM for 3-phosphoglycerate [Duff 1991]; 0.09 mM for 2,3-diphosphoglycerate [Duff 1991]; 0.1 mM for ADP [Duff 1991]; 0.16 mM for glycerol 3-phosphate [Duff 1991]; 0.17 mM for O-phospho-L-tyrosine [Duff 1991]; 0.18 mM for 6-phospho-D-gluconate [Duff 1991]; 0.19 mM for fructose 1,6-diphosphate [Duff 1991]; 0.21 mM for glyceraldehyde 3-phosphate [Duff 1991]; 0.27 mM for Phosphoglycolate [Duff 1991]; 0.29 mM for p-nitrophenyl phosphate [Duff 1991]; 0.37 mM for 2-phosphoglycerate [Duff 1991]; 0.7 mM for AMP [Duff 1991]
Specific activity in Brassica nigra: 1225 µmol/min/mg [Duff 1991]
Localisation in Brassica nigra: cell wall [Duff 1991]
Source tissue in Brassica nigra: leaf (petiole) [Duff 1991]
Post-translational modification in Brassica nigra: glycoprotein [Duff 1991]
Subunits in Brassica nigra: monomer (1 * 60000, SDS-PAGE) [Duff 1991]
Molecular weight in Brassica nigra: 59000 Da (gel filtration) [Duff 1991]; 60000 Da (1 * 60000, SDS-PAGE) [Duff 1991]
pH optimum in Brassica nigra: 5.6 [Duff 1991]
Thermal stability in Brassica nigra: 67 °C (4 min, no loss of activity) [Duff 1991]

Protein in Musa cavendishii: L. cv. Cavendish [Turner 2001]
Substrates and products in Musa cavendishii: 2-naphthyl phosphate + H2O -> 2-naphthol + phosphate [Turner 2001]; 4-nitrophenyl phosphate + H2O -> 4-nitrophenol + phosphate [Turner 2001]; ADP + 2 H2O -> adenosine + 2 phosphate [Turner 2001]; ATP + H2O -> ? [Turner 2001]; CTP + H2O -> ? [Turner 2001]; diphosphate + H2O -> 2 phosphate [Turner 2001]; phenyl phosphate + H2O -> phenol + phosphate [Turner 2001]; phosphoenolpyruvate + H2O -> ? [Turner 2001]; phosphotyrosine + H2O -> tyrosine + phosphate [Turner 2001]; tetrapolyphosphate + H2O -> ? [Turner 2001]; UTP + H2O -> ? [Turner 2001]
Metals and ions in Musa cavendishii: Mg2+ (5 mM, activation to 150% of control) [Turner 2001]; Mn2+ (5 mM, activation to 180% of control) [Turner 2001]
Inhibitors (-) in Musa cavendishii: arsenate (5 mM, complete inhibition) [Turner 2001]; Co2+ (5 mM, 65% inhibition) [Turner 2001]; Cu2+ (5 mM, 84% inhibition) [Turner 2001]; molybdate (5 mM, complete inhibition, competitive inhibition) [Turner 2001]; NaF (5 mM, 60% inhibition, mixed type inhibition) [Turner 2001]; phosphate (5 mM, 8% inhibition, competitive inhibition) [Turner 2001]; phytate (5 mM, 31% inhibition, competitive inhibition) [Turner 2001]; vanadate (5 mM, complete inhibition) [Turner 2001]; Zn2+ (5 mM, 93% inhibition) [Turner 2001]
Ki in Musa cavendishii: 0.00008 mM for molybdate (pH 5.8, 25°C) [Turner 2001]; 0.097 mM for phosphate (pH 5.8, 25°C) [Turner 2001]; 0.53 mM for NaF (pH 5.8, 25°C) [Turner 2001]; 0.62 mM for phytate (pH 5.8, 25°C) [Turner 2001]
KM in Musa cavendishii: 1.03 mM for diphosphate (pH 5.8, 25°C) [Turner 2001]; 1.14 mM for Tetrapolyphosphate (pH 5.8, 25°C) [Turner 2001]; 1.28 mM for phosphoenolpyruvate (pH 5.8, 25°C) [Turner 2001]; 1.66 mM for ADP (pH 5.8, 25°C) [Turner 2001]; 1.7 mM for ATP (pH 5.8, 25°C) [Turner 2001]; 1.73 mM for UTP (pH 5.8, 25°C) [Turner 2001]; 1.78 mM for 2-naphthyl phosphate (pH 5.8, 25°C) [Turner 2001]; 1.79 mM for phosphotyrosine (pH 5.8, 25°C) [Turner 2001]; 1.81 mM for 4-nitrophenyl phosphate (pH 5.8, 25°C) [Turner 2001]; 1.98 mM for CTP (pH 5.8, 25°C) [Turner 2001]; 2.1 mM for Phenyl phosphate (pH 5.8, 25°C) [Turner 2001]
Specific activity in Musa cavendishii: 745 µmol/min/mg [Turner 2001]
Source tissue in Musa cavendishii: fruit (five days following treatment of unripe green banana fruit with ethylene, extractable APase activity increases 10fold) [Turner 2001]
Post-translational modification in Musa cavendishii: glycoprotein [Turner 2001]
Subunits in Musa cavendishii: monomer (1 * 40000, SDS-PAGE) [Turner 2001]
Molecular weight in Musa cavendishii: 40000 Da (1 * 40000, SDS-PAGE) [Turner 2001]; 41000 Da (gel filtration) [Turner 2001]
pH optimum in Musa cavendishii: 5.8 [Turner 2001]
pH range in Musa cavendishii: 4.9-6.7 (50% of maximal activity at pH 4.9 and at pH 6.7) [Turner 2001]
Names used in Musa cavendishii: APase [Turner 2001]

Protein in Blastobotrys adeninivorans: studied in [Kaur 2007]; strains LS3 and G1211/pALALEU2m-TEF-APHO1 [Minocha 2007]
Substrates and products in Blastobotrys adeninivorans: 1-naphthyl phosphate + H2O -> 1-naphthol + phosphate [Kaur 2007]; 3-indoxyl phosphate + H2O -> 3-indoxol + phosphate [Kaur 2007]; ADP + H2O -> AMP + phosphate [Kaur 2007]; D-glucose 6-phosphate + H2O -> D-glucose + phosphate [Kaur 2007]; glycerol 2-phosphate + H2O -> glycerol + phosphate [Kaur 2007]; no activity with cAMP [Kaur 2007]; p-nitrophenyl phosphate + H2O -> p-nitrophenol + phosphate [Kaur 2007, Minocha 2007]; phytic acid + H2O -> ? + phosphate [Kaur 2007]; pyridoxal 5'-phosphate + H2O -> pyridoxal + phosphate [Kaur 2007]; sodium diphosphate + H2O -> sodium phosphate + phosphate [Kaur 2007]
KM in Blastobotrys adeninivorans: 0.2 mM for phytic acid (recombinant enzyme, in 100 mM sodium acetate buffer (pH 4.5), at 60°C) [Kaur 2007]; 0.5 mM for 3-indoxyl phosphate (recombinant enzyme, in 100 mM sodium acetate buffer (pH 4.5), at 60°C) [Kaur 2007]; 0.7 mM for pyridoxal 5'-phosphate (recombinant enzyme, in 100 mM sodium acetate buffer (pH 4.5), at 60°C) [Kaur 2007]; 1.4 mM for ADP (recombinant enzyme, in 100 mM sodium acetate buffer (pH 4.5), at 60°C) [Kaur 2007]; 1.4 mM for AMP (recombinant enzyme, in 100 mM sodium acetate buffer (pH 4.5), at 60°C) [Kaur 2007]; 1.7 mM for D-glucose 6-phosphate (recombinant enzyme, in 100 mM sodium acetate buffer (pH 4.5), at 60°C) [Kaur 2007]; 1.8 mM for Sodium diphosphate (recombinant enzyme, in 100 mM sodium acetate buffer (pH 4.5), at 60°C) [Kaur 2007]; 2.5 mM for p-nitrophenyl phosphate (recombinant enzyme, in 100 mM sodium acetate buffer (pH 4.5), at 60°C) [Kaur 2007]; 2.5 mM for 1-naphthyl phosphate (recombinant enzyme, in 100 mM sodium acetate buffer (pH 4.5), at 60°C) [Kaur 2007]; 2.5 mM for Glycerol 2-phosphate (recombinant enzyme, in 100 mM sodium acetate buffer (pH 4.5), at 60°C) [Kaur 2007]
kcat in Blastobotrys adeninivorans: 845 s-1 for AMP (recombinant enzyme, in 100 mM sodium acetate buffer (pH 4.5), at 60°C) [Kaur 2007]; 915 s-1 for phytic acid (recombinant enzyme, in 100 mM sodium acetate buffer (pH 4.5), at 60°C) [Kaur 2007]; 1056 s-1 for 3-indoxyl phosphate (recombinant enzyme, in 100 mM sodium acetate buffer (pH 4.5), at 60°C) [Kaur 2007]; 1831 s-1 for Glycerol 2-phosphate (recombinant enzyme, in 100 mM sodium acetate buffer (pH 4.5), at 60°C) [Kaur 2007]; 1901 s-1 for pyridoxal 5'-phosphate (recombinant enzyme, in 100 mM sodium acetate buffer (pH 4.5), at 60°C) [Kaur 2007]; 2042 s-1 for Sodium diphosphate (recombinant enzyme, in 100 mM sodium acetate buffer (pH 4.5), at 60°C) [Kaur 2007]; 2462 s-1 for D-glucose 6-phosphate (recombinant enzyme, in 100 mM sodium acetate buffer (pH 4.5), at 60°C) [Kaur 2007]; 2676 s-1 for ADP (recombinant enzyme, in 100 mM sodium acetate buffer (pH 4.5), at 60°C) [Kaur 2007]; 5282 s-1 for 1-naphthyl phosphate (recombinant enzyme, in 100 mM sodium acetate buffer (pH 4.5), at 60°C) [Kaur 2007]; 40850 s-1 for p-nitrophenyl phosphate (recombinant enzyme, in 100 mM sodium acetate buffer (pH 4.5), at 60°C) [Kaur 2007]
Subunits in Blastobotrys adeninivorans: hexamer (6 * 52400, calculated from amino acid sequence) [Kaur 2007]; hexamer (6 * 58330, gel filtration) [Kaur 2007]
Molecular weight in Blastobotrys adeninivorans: 52400 Da (6 * 52400, calculated from amino acid sequence) [Kaur 2007]; 58330 Da (6 * 58330, gel filtration) [Kaur 2007]; 314400 Da (calculated from amino acid sequence) [Kaur 2007]; 350000 Da (gel filtration) [Kaur 2007]
pH optimum in Blastobotrys adeninivorans: 4.8 [Kaur 2007]
Temperature optimum in Blastobotrys adeninivorans: 60 °C [Kaur 2007]
pI in Blastobotrys adeninivorans: 5.13 (isoelectric focusing) [Kaur 2007]
pH stability in Blastobotrys adeninivorans: 4.2-5.3 [Kaur 2007]
Thermal stability in Blastobotrys adeninivorans: 45-60 °C [Kaur 2007]
Cloning in Blastobotrys adeninivorans: expressed in Arxula adeninivorans strain G1211 [Kaur 2007]
Purification in Blastobotrys adeninivorans: hydroxylapatite column chromatography and Superdex 200 gel filtration [Kaur 2007]
Names used in Blastobotrys adeninivorans: Apho1p [Kaur 2007]; orthophosphoric-monoester phosphohydrolase [Kaur 2007]

References:
[Rossi 1981] Rossi, A.; Palma, M.S.; Leone, F.A.; Brigliador, M.A. Properties of acid phosphatase from scutella of germinating maize seeds (1981), Phytochemistry, 20, 1823-1826.
[Barbaric 1984a] Barbaric, S.; Mrsa, V.; Ries, B.; Mildner, P. Role of the carbohydrate part of yeast acid phosphatase (1984), Arch. Biochem. Biophys., 234, 567-575.
[Barbaric 1984b] Barbaric, S.; Kozulic, B.; Ries, B.; Mildner, P. Physicochemical and kinetic properties of acid phosphatase from Saccharomyces cerevisiae (1984), J. Biol. Chem., 259, 878-883.
[Shimada 1977] Shimada, Y.; Shinmyo, A.; Enatsu, T. Purification and properties of one component of acid phosphatase produced by Aspergillus niger (1977), Biochim. Biophys. Acta, 480, 417-427.
[Hollander 1971] Hollander, V.P. Acid phosphatases (1971), The Enzymes, 3rd Ed. (Boyer, P. D. , ed. ), 4, 449-498.
[Filburn 1973] Filburn, C.R. Acid phosphatase isoenzymes of Xenopus laevis tadpole tails. Separation and partial characterization (1973), Arch. Biochem. Biophys., 159, 683-693.
[Teno 1987] Teno, A.M.; Palma, M.S.; Rossi, A. Acid phosphatase from maize scutellum: properties as a function of seed germination (1987), Phytochemistry, 26, 55-58.
[Palma 1981] Palma, M.S.; Rodrigues, S.A.; Rossi, A. Acid phosphatase from maize scutellum: succinylation and some kinetic properties of the active enzyme (1981), Phytochemistry, 20, 2481-2482.
[Wyss 1998] Wyss, M.; Pasamontes, L.; Remy, R.; Kohler, J.; Kusznir, E.; Gadient, M.; Muller, F.; van Loon, A.P.G.M. Comparison of the thermostability properties of three acid phosphatases from molds: Aspergillus fumigatus phytase, A. niger phytase, and A. niger PH 2.5 acid phosphatase (1998), Appl. Environ. Microbiol., 64, 4446-4451.
[Duff 1991] Duff, S.M.G.; Lefebvre, D.D.; Plaxton, W.C. Purification, characterization, and subcellular localization of an acid phosphatase from black mustard cell-suspension cultures: comparison with phosphoenolpyruvate phosphatase (1991), Arch. Biochem. Biophys., 286, 226-232.
[Turner 2001] Turner, W.L.; Plaxton, W.C. Purification and characterization of banana fruit acid phosphatase (2001), Planta, 214, 243-249.
[Kaur 2007] Kaur, P.; Lingner, A.; Singh, B.; Boeer, E.; Polajeva, J.; Steinborn, G.; Bode, R.; Gellissen, G.; Satyanarayana, T.; Kunze, G. APHO1 from the yeast Arxula adeninivorans encodes an acid phosphatase of broad substrate specificity (2007), Antonie van Leeuwenhoek, 91, 45-55.
[Minocha 2007] Minocha, N.; Kaur, P.; Satyanarayana, T.; Kunze, G. Acid phosphatase production by recombinant Arxula adeninivorans (2007), Appl. Microbiol. Biotechnol., 76, 387-393.
[Gargova 2006] Gargova, S.; Sariyska, M.; Angelov, A.; Stoilova, I. Aspergillus niger pH 2.1 optimum acid phosphatase with high affinity for phytate (2006), Folia Microbiol. (Praha), 51, 541-545.
[Senna 2006] Senna, R.; Simonin, V.; Silva-Neto, M.A.; Fialho, E. Induction of acid phosphatase activity during germination of maize (Zea mays) seeds (2006), Plant Physiol. Biochem., 44, 467-473.
[Nosaka 1990] Nosaka, K. High affinity of acid phosphatase encoded by PHO3 gene in Saccharomyces cerevisiae for thiamin phosphates (1990), Biochim. Biophys. Acta, 1037, 147-154.